A KEGG ortholog group

[Functional classification]
* KEGG Orthology (KO) > Brite Hierarchies > Protein families: genetic information processing > Transcription machinery
* KEGG Orthology (KO) > Brite Hierarchies > Protein families: genetic information processing > Chromosome and associated proteins
* Transcription machinery > Eukaryotic type > RNA polymerase II system > Coactivators > SWI/SNF complex
* Chromosome and associated proteins > Eukaryotic type > Chromatin remodeling factors > SWI/SNF complex

The ortholog described above: SWI/SNF complex subunit SWI3
KEGG ortholog K11772
Symbol: SWI3

[Genes in model organisms]
* Saccharomyces cerevisiae (budding yeast): SWI3

[References]
* Yang X et al. Swi3p controls SWI/SNF assembly and ATP-dependent H2A-H2B displacement. Nat Struct Mol Biol 14:540-7 (2007) PMID:17496903
